Organism: Homo sapiens
Source: DisGeNet, disease

Members (2):
1. POLG, TWNK

Category: Sensory ataxic neuropathy, dysarthria, and ophthalmoparesis